A compound

[Properties]
* Formula: C17H33N3O11
* Exact mass: 455.2115
* Mol weight: 455.46

[Reactions]
* UDP-D-xylose + Paromamine <=> UDP + this compound (R11289, EC 2.4.2.-)
* this compound + NAD+ <=> 3''-Oxogentamicin A2 + NADH + H+ (R11290, EC 1.1.1.-)

[Pathways]
* Neomycin, kanamycin and gentamicin biosynthesis (map00524)
* Biosynthesis of secondary metabolites (map01110)

Name of this compound: Gentamicin A2
KEGG compound C17701

[Cross-references]
* CAS: 55715-66-7
* PubChem: 96024031
* ChEBI: 81279
* J-GLOBAL: J12.408G
